Regulator: TRAK1 (trafficking kinesin protein 1)
Species: Homo sapiens
Database: CollecTRI2
Regulator class: candidate transcription cofactor
Content: signed links from curated resources and from text mining of abstracts (ExTRI2); counts in brackets are statements of an increase or a decrease

Activated targets (1):
- MYO19 (myosin XIX): ExTRI2; PMID 30111583

Targets with no sign in the literature, given a positive sign by the database's default rules (1):
- OGT (O-linked N-acetylglucosamine (GlcNAc) transferase): ExTRI2; PMID 18840611
